Variant: EVC mutation
KEGG variant 2121v1, Homo sapiens
Type: Loss of function
Gene: EVC  EvC ciliary complex subunit 1

[Variations]
* mutations; OmimVar: 604831

[Networks]
* HH signaling (nt06501)

[Diseases]
* Ellis-van Creveld syndrome (H00503)
* Weyers acrofacial dysostosis (H02158)

[References]
* Sasai N et al. Hedgehog Signal and Genetic Disorders. Front Genet 10:1103 (2019) doi:10.3389/fgene.2019.01103
* Ruiz-Perez VL and Goodship JA. Ellis-van Creveld syndrome and Weyers acrodental dysostosis are caused by cilia-mediated diminished response to hedgehog ligands. Am J Med Genet C Semin Med Genet 151C:341-51 (2009) doi:10.1002/ajmg.c.30226
